Organism: Homo sapiens
Source: CollecTRI2
Regulator class: other regulator or complex
Content: signed links from curated resources and from text mining of abstracts (ExTRI2); counts in brackets are statements of an increase or a decrease

Activated targets (1):
- CXCL5 (C-X-C motif chemokine ligand 5): SIGNOR (2 up, 0 down); PMID 34237033

Regulator: DDR1 (discoidin domain receptor tyrosine kinase 1)
